# Phosphatidylinositol phosphate kinases
Organism: Homo sapiens
Source: scConnect, family

Members (6):
PIP4K2A, PIP4K2B, PIP4K2C, PIP5K1A, PIP5K1B, PIP5K1C